LY 134046
Rattus norvegicus, Comparative Toxicogenomics Database, MeSH C028625

LY 134046 results in decreased activity of protein:
- Pnmt (PMID 2724147)
